MNXR165523: tRNA-uridine aminocarboxypropyltransferase

Reaction: uridine(47) in tRNA(Phe) (MNXM1090117) + S-adenosyl-L-methionine (MNXM1363767) = 3-[(3S)-3-amino-3-carboxypropyl]uridine(47) in tRNA(Phe) (MNXM1090118) + S-methyl-5'-thioadenosine (MNXM1101977)
Not balanced or not checked.
EC numbers: 2.5.1.25 (tRNA-uridine aminocarboxypropyltransferase)

The same reaction in each source database:
- Rhea 12300: uridine(47) in tRNA(Phe) + S-adenosyl-L-methionine = 3-[(3S)-3-amino-3-carboxypropyl]uridine(47) in tRNA(Phe) + S-methyl-5'-thioadenosine + H(+)
